Increased, serotonin transporter activity leads to Decreased, extracellular serotonin
Key event relationship 1528, AOP-Wiki
Upstream event: Increased, serotonin transporter activity
Downstream event: Decreased, extracellular serotonin

Part of:
- Serotonin transporter activation to seizure (AOP 223)
- Serotonin transporter activation to depression (AOP 224)
- Serotonin transporter activation to agitation (AOP 225)